A KEGG ortholog group

Functional classification:
* KEGG Orthology (KO) > Brite Hierarchies > Protein families: genetic information processing > Membrane trafficking
* Membrane trafficking > Endocytosis > Others > Insulin-like growth factor-binding proteins

Name of this ortholog: insulin-like growth factor-binding protein 6
KEGG ortholog K23579
Symbol: IGFBP6

Genes in model organisms:
* Homo sapiens (human): IGFBP6
* Mus musculus (house mouse): Igfbp6
* Rattus norvegicus (rat): Igfbp6
* Danio rerio (zebrafish): igfbp6a, igfbp6b

Cross-references:
* GO: 0005520

References:
* Kiefer MC et al. Identification and molecular cloning of two new 30-kDa insulin-like growth factor binding proteins isolated from adult human serum. J Biol Chem 266:9043-9 (1991) PMID:1709161
